Coenzyme A biosynthesis in Burkholderia pseudomallei (strain 1106a)

Class: Cofactor biosynthesis

Sub-pathway: CoA from (R)-pantothenate
Step 1 of 5: Type III pantothenate kinase, gene coaX (BURPS1106A_0446), UniProt A3NQV8, EC 2.7.1.33
  (R)-pantothenate + ATP = (R)-4'-phosphopantothenate + ADP + H(+) [RHEA:16373]
  Cofactors: NH4(+), K(+)
  Location: Cytoplasm
  Evidence for the pathway: by sequence model
Step 4 of 5: Phosphopantetheine adenylyltransferase, gene coaD (BURPS1106A_0580), UniProt A3NR92, EC 2.7.7.3
  (R)-4'-phosphopantetheine + ATP + H(+) = 3'-dephospho-CoA + diphosphate [RHEA:19801]
  Cofactors: Mg(2+)
  Location: Cytoplasm
  Evidence for the pathway: by sequence model
